Kinases and their inhibitors

Organism: Plasmodium falciparum 3D7
Source: Malaria Parasite Metabolic Pathways (MPMP)

Roles in the map and the genes that fill them:
- PF3D7_0509800: phosphatidylinositol 4-kinase beta
- PF3D7_1436600: cGMP-dependent protein kinase
- PF3D7_0809800: conserved Plasmodium protein, unknown function
- PF3D7_1337100: protein kinase 6
- PF3D7_1114700: cyclin-dependent-like kinase clk3
- PF3D7_0217500: Calcium-dependent protein kinases; CDPK1
- PF3D7_0717500: calcium-dependent protein kinase 4, CDPK4
- PF3D7_0213400
- PF3D7_0312400

Category: Biochemistry > Post-translational - Single amino acid modification
